Organism: Homo sapiens

Ligands in cell-cell communication lists:
- DKK1 (Dickkopf-related protein 1): listed by Baccin 2019 (via LIANA), CellCall (via LIANA), CellPhoneDB v5, CellTalkDB, Cellinker (via LIANA), ConnectomeDB2025, EMBRACE (via LIANA), LIANA consensus, LRdb, NicheNet v1, NicheNet v2, OmniPath ligrecextra, Qiao 2014, Ramilowski 2015, connectomeDB2020, iTALK; Signaling by WNT; ligand-receptor; secreted ligand; literature supported; predicted; inhibition; PMID 12775774, 11516963, 19746449, 21984209, 11448771, 19101658, 33961781, 18786602, 16307379
- SOST (Sclerostin): listed by Baccin 2019 (via LIANA), CellCall (via LIANA), CellTalkDB, Cellinker (via LIANA), ConnectomeDB2025, EMBRACE (via LIANA), ICELLNET v2, LIANA consensus, LRdb, NicheNet v1, NicheNet v2, OmniPath ligrecextra, Ramilowski 2015, connectomeDB2020, iTALK; Wnt pathway; secreted ligand; inferred from the human pair; literature supported; stimulation; PMID 15908424, 15778503, 33961781, 21944579, 22696217
- APOE (Apolipoprotein E): listed by Baccin 2019 (via LIANA), CellTalkDB, ConnectomeDB2025, EMBRACE (via LIANA), HPMR (via LIANA), LIANA consensus, LRdb, NicheNet v1, NicheNet v2, OmniPath ligrecextra, Ramilowski 2015, Raredon 2019, connectomeDB2020, iTALK; secreted ligand; literature supported; stimulation; APOE; PMID 9832610
- WNT5A (Protein Wnt-5a): listed by Baccin 2019 (via LIANA), CellCall (via LIANA), CellTalkDB, ConnectomeDB2025, EMBRACE (via LIANA), LIANA consensus, LRdb, NicheNet v1, NicheNet v2, OmniPath ligrecextra, Ramilowski 2015, connectomeDB2020, iTALK; secreted ligand; literature supported; predicted; PMID 16602827, 35295855, 19056682
- WNT7B (Protein Wnt-7b): listed by Baccin 2019 (via LIANA), CellCall (via LIANA), CellTalkDB, ConnectomeDB2025, EMBRACE (via LIANA), HPMR (via LIANA), LRdb, NicheNet v1, NicheNet v2, OmniPath ligrecextra, Ramilowski 2015, connectomeDB2020, iTALK; secreted ligand; literature supported; stimulation; PMID 15923619, 33545636, 15578921
- WNT1 (Proto-oncogene Wnt-1): listed by Baccin 2019 (via LIANA), CellCall (via LIANA), CellTalkDB, ConnectomeDB2025, EMBRACE (via LIANA), LRdb, NicheNet v1, NicheNet v2, OmniPath ligrecextra, Qiao 2014, Ramilowski 2015, iTALK; literature supported; predicted; stimulation; PMID 11336703, 33545636, 21078818, 15578921
- THBS1 (Thrombospondin-1): listed by CellTalkDB, Cellinker (via LIANA), EMBRACE (via LIANA), LIANA consensus, LRdb, NicheNet v1, NicheNet v2, OmniPath ligrecextra, Ramilowski 2015, iTALK; literature supported; predicted; PMID 7775583
- CDH1 (Cadherin-1): listed by CellTalkDB, EMBRACE (via LIANA), LIANA consensus, LRdb, OmniPath ligrecextra, Ramilowski 2015, iTALK; putative; PMID 32196115
- WNT3A (Protein Wnt-3a): listed by CellCall (via LIANA), CellTalkDB, ConnectomeDB2025, LRdb, NicheNet v1, NicheNet v2, OmniPath ligrecextra; inferred from the human pair; predicted; stimulation; PMID 25425204, 11336703, 23638027, 21078818, 15578921
- WNT8A (Protein Wnt-8a): listed by CellCall (via LIANA), CellTalkDB, Cellinker (via LIANA), LRdb, NicheNet v1, NicheNet v2, OmniPath ligrecextra; predicted; stimulation; PMID 32196115, 15578921, 23209147
- WNT8B (Protein Wnt-8b): listed by CellCall (via LIANA), CellTalkDB, LRdb, NicheNet v1, NicheNet v2, OmniPath ligrecextra; predicted; PMID 32196115
- DKK4 (Dickkopf-related protein 4): listed by CellCall (via LIANA), CellTalkDB, Cellinker (via LIANA), LIANA consensus, NicheNet v2; PMID 29925589
- SOSTDC1 (Sclerostin domain-containing protein 1): listed by CellPhoneDB v5, LIANA consensus, NicheNet v2, OmniPath ligrecextra, connectomeDB2020; Signaling by Sclerostin domain-containing protein; ligand-receptor; secreted ligand; PMID 24532711, 20724449
- WNT10B (Protein Wnt-10b): listed by CellCall (via LIANA), Cellinker (via LIANA), ConnectomeDB2025, NicheNet v1, NicheNet v2; inferred from the human pair; predicted; PMID 25802278
- WNT2 (Protein Wnt-2): listed by CellCall (via LIANA), Cellinker (via LIANA), ConnectomeDB2025, NicheNet v1, NicheNet v2; predicted; PMID 33545636
- WNT9A (Protein Wnt-9a): listed by CellCall (via LIANA), Cellinker (via LIANA), ConnectomeDB2025, NicheNet v1, NicheNet v2; predicted; PMID 33545636
- WNT9B (Protein Wnt-9b): listed by CellCall (via LIANA), Cellinker (via LIANA), ConnectomeDB2025, NicheNet v1, NicheNet v2; inferred from the human pair; predicted; PMID 22433869
- DKK2 (Dickkopf-related protein 2): listed by CellCall (via LIANA), LIANA consensus, NicheNet v2, connectomeDB2020; secreted ligand; PMID 22589387
- WNT16 (Protein Wnt-16): listed by CellCall (via LIANA), ConnectomeDB2025, NicheNet v2, connectomeDB2020; secreted ligand; PMID 26861315
- FAM3B (Protein FAM3B): listed by CellPhoneDB (via LIANA), LIANA consensus, NicheNet v2
- NDP (Norrin): listed by NicheNet v1, NicheNet v2, Qiao 2014; predicted
- WNT2B (Protein Wnt-2b): listed by CellCall (via LIANA), Cellinker (via LIANA), NicheNet v2
- WNT4 (Protein Wnt-4): listed by ConnectomeDB2025, NicheNet v1, NicheNet v2; inferred from the human pair; predicted; PMID 31216173
- WNT6 (Protein Wnt-6): listed by CellCall (via LIANA), Cellinker (via LIANA), NicheNet v2
- WNT10A (Protein Wnt-10a): listed by NicheNet v1, NicheNet v2; predicted
- WNT7A (Protein Wnt-7a): listed by ConnectomeDB2025, NicheNet v1; predicted; PMID 30304675
- 1,00 DKK: listed by ICELLNET v2; Wnt pathway; PMID 22000856
- 2,00 DKK: listed by ICELLNET v2; Wnt pathway; PMID 22589387, 11357136
- AIMP1 (Aminoacyl tRNA synthase complex-interacting multifunctional protein 1): listed by NicheNet v1; predicted
- ARF1 (ADP-ribosylation factor 1): listed by NicheNet v1; predicted
- CALR (Calreticulin): listed by NicheNet v1; predicted
- CDH2 (Cadherin-2): listed by NicheNet v1; predicted
- GSTP1 (Glutathione S-transferase P): listed by NicheNet v1; predicted
- LIPH (Lipase member H): listed by NicheNet v1; predicted
- RSPO4 (R-spondin-4): listed by NicheNet v2
- SELENOP (Selenoprotein P): listed by ConnectomeDB2025; PMID 37166989
- TDGF1: listed by NicheNet v2
- TGM2 (Protein-glutamine gamma-glutamyltransferase 2): listed by ConnectomeDB2025; inferred from the human pair; PMID 18405667
- WNT3 (Proto-oncogene Wnt-3): listed by ConnectomeDB2025; inferred from the human pair; PMID 33236989
- WNT5B (Protein Wnt-5b): listed by NicheNet v2

Receptor: LRP5
Protein name: Low-density lipoprotein receptor-related protein 5